Canavan disease
KEGG disease H00074
Category: Inherited metabolic disorder

Canavan disease (CD) is an autosomal recessive neurodegenerative disorder associated with mutations of the gene encoding aspartoacylase (ASPA). In humans, the CD syndrome is marked by early onset, hydrocephalus, macroencephaly, psychomotor retardation, and spongiform myelin sheath vacuolization with progressive leukodystrophy. The disease is caused by aspartoacylase deficiency resulting in accumulation of N-acetylaspartic acid (NAA) in the brain. The increased levels of NAA in CD lead to swelling or sponginess of the brain. Two mutations account for about 98% of the alleles of Ashkenazi Jewish patients, in which population the disease is highly prevalent(E285A and Y231X in ASPA protein). Mutations in the ASPA gene in non-Jewish patients are different and more diverse.

## Genes
  ASPA (aspartoacylase)

## Pathways
  Alanine, aspartate and glutamate metabolism (hsa00250)

## Classification
  Human diseases in ICD-11 classification > 05 Endocrine, nutritional or metabolic diseases > Metabolic disorders > Inborn errors of metabolism > 5C50  Inborn errors of amino acid or other organic acid metabolism

## Comment
  Disease class: leukodystrophy
  Affected region: cerebral white matter
  Microscopic lesion: accumulation of a chemical called N-acetyl-aspartic acid (NAA) and degeneration of myelin

## Cross-references
  ICD-11: 5C50.E1
  MeSH: D017825
  OMIM: 271900

## References
  Baslow MH and Guilfoyle DN. Are astrocytes the missing link between lack of brain aspartoacylase activity and the spongiform leukodystrophy in Canavan disease? Neurochem Res 34:1523-34 (2009) doi:10.1007/s11064-009-9958-z
  Hershfield JR et al. Mutational analysis of aspartoacylase: implications for Canavan disease. Brain Res 1148:1-14 (2007) doi:10.1016/j.brainres.2007.02.069
  Kumar S et al. Canavan disease: a white matter disorder. Ment Retard Dev Disabil Res Rev 12:157-65 (2006) doi:10.1002/mrdd.20108
  Namboodiri AM et al. Canavan disease and the role of N-acetylaspartate in myelin synthesis. Mol Cell Endocrinol 252:216-23 (2006) doi:10.1016/j.mce.2006.03.016
  Surendran S et al. Canavan disease: a monogenic trait with complex genomic interaction. Mol Genet Metab 80:74-80 (2003) doi:10.1016/j.ymgme.2003.08.015
  Zeng BJ et al. Identification and characterization of novel mutations of the aspartoacylase gene in non-Jewish patients with Canavan disease. J Inherit Metab Dis 25:557-70 (2002) doi:10.1023/A:1022091223498
  Kaul R et al. Cloning of the human aspartoacylase cDNA and a common missense mutation in Canavan disease. Nat Genet 5:118-23 (1993) PMID:8252036
